an alkane-alpha,omega-diamine (cpd43505) in ModelSEED biochemistry

Consumed in:
- Acetyl-CoA + an alkane-alpha,omega-diamine <=> CoA + H+ + an N-acetylalkane-alpha,omega-diamine (rxn48664)
- 2-Oxoglutarate + an alkane-alpha,omega-diamine <=> L-Glutamate + an omega-aminoaldehyde (rxn49195)